KDM2B: innate immunity interactions
Curated in InnateDB. Organism: Homo sapiens.

- RNF2 (RING1B) physically associates with KDM2B (physical association). anti bait coimmunoprecipitation, epithelial cell, prostate gland, PMID 24457600